UMP biosynthesis via de novo pathway in Verminephrobacter eiseniae (strain EF01-2)

Class: Pyrimidine metabolism

Sub-pathway: (S)-dihydroorotate from bicarbonate
Step 2 of 3: Aspartate carbamoyltransferase catalytic subunit, gene pyrB (Veis_1514), UniProt A1WI17, EC 2.1.3.2
  carbamoyl phosphate + L-aspartate = N-carbamoyl-L-aspartate + phosphate + H(+) [RHEA:20013]
  Function: Catalyzes the condensation of carbamoyl phosphate and aspartate to form carbamoyl aspartate and inorganic phosphate, the committed step in the de novo pyrimidine nucleotide biosynthesis pathway.
  Evidence for the pathway: by sequence model

Sub-pathway: orotate from (S)-dihydroorotate (quinone route)
Step 1 of 1: Dihydroorotate dehydrogenase (quinone), gene pyrD (Veis_1935), UniProt A1WJ81, EC 1.3.5.2
  (S)-dihydroorotate + a quinone = orotate + a quinol [RHEA:30187]
  Cofactors: FMN
  Location: Cell membrane; Peripheral membrane protein
  Evidence for the pathway: by sequence model

Sub-pathway: UMP from orotate
Step 2 of 2: Orotidine 5'-phosphate decarboxylase, gene pyrF (Veis_1075), UniProt A1WGU4, EC 4.1.1.23
  orotidine 5'-phosphate + H(+) = UMP + CO2 [RHEA:11596]
  Evidence for the pathway: by sequence model
